HMOX2 (heme oxygenase (decycling) 2)
Signalling relations curated in SPIKE. Organism: Homo sapiens.

Interacts with: GIT1 (IP) [PMID 16169070]; EEF1G (IP) [PMID 16169070]; MED31 (IP) [PMID 16169070]; HAP1 (IP) [PMID 16169070, 16713569]; GPRASP1 (IP) [PMID 16169070]; COPS6 (IP) [PMID 16169070]; RIF1 (Y2H) [PMID 17145710]; SETDB1 (IP) [PMID 16169070]; CEP126 (Y2H) [PMID 16169070, 17145710]; LRIF1 (Y2H) [PMID 16169070]; APP (IP) [PMID 16189514]